Pathway figure: Alterations of paracellular permeability in Alzheimer's disease (AD) patients and numerous AD models
Paper: Endothelial Dysfunctions in Blood–Brain Barrier Breakdown in Alzheimer's Disease: From Mechanisms to Potential Therapies. Qian Yue, et al. CNS Neurosci Ther. 2024 Nov;30(11). PMC11567945, F1
Text mining of the figure suggests these Homo sapiens genes: AQP4, CDH5, MMP9, RHOA

Caption: The alterations of paracellular permeability in Alzheimer's disease (AD) patients and numerous AD models. In AD patients and animal models, blood–brain barrier (BBB) becomes leaky, manifested as downregulation of junctional proteins and uncoupling of neurovascular unit cell members. Increased invasion of blood‐derived detrimental mediators like fibrinogen and thrombin further aggravate brain pathologies. In in vitro cell models, numerous amyloid β (Aβ) species induce downregulation of junctional proteins. Activation of NF‐κB pathway and Ca2+/Calcineurin‐mediated MMPs upregulation are reported contributing to the downregulation of tight junction proteins, in which mitochondrial apoptosis and increased autophagy are also involved. The reorganization of cytoskeleton and adherens junction, like VE‐Cadherin are observed under the stimulation of hypoxia or inflammatory mediators, in which activation of RhoA/ROCK/MLC/MLCK is involved
